SCOC: pathway-derived functional interactions
Reactome functional interaction network. Organism: Homo sapiens.

SCOC is functionally linked, without direction, to [same complex, shared input] ARL1.